Pathway: bacteriochlorophyll biosynthesis (light-independent)
Organism: Chlorobaculum tepidum (strain ATCC 49652 / DSM 12025 / NBRC 103806 / TLS) (Chlorobium tepidum)

Class: Porphyrin-containing compound metabolism

Member: Light-independent protochlorophyllide reductase subunit B, gene bchB (CT2151), UniProt Q9F715, EC 1.3.7.7
  chlorophyllide a + oxidized 2[4Fe-4S]-[ferredoxin] + 2 ADP + 2 phosphate = protochlorophyllide a + reduced 2[4Fe-4S]-[ferredoxin] + 2 ATP + 2 H2O [RHEA:28202]
  Cofactors: [4Fe-4S] cluster
  Function: Component of the dark-operative protochlorophyllide reductase (DPOR) that uses Mg-ATP and reduced ferredoxin to reduce ring D of protochlorophyllide (Pchlide) to form chlorophyllide a (Chlide). This reaction is light-independent. The NB-protein (BchN-BchB) is the catalytic component of the complex.
  Evidence for the pathway: by sequence model
Member: Bacteriochlorophyllide-a dehydrogenase, gene bchC (CT1422), UniProt Q8KCJ7, EC 1.1.1.396
  3-devinyl-3-(1-hydroxyethyl)chlorophyllide a + NAD(+) => 3-acetyl-3-devinylchlorophyllide a + NADH + H(+) [RHEA:48764] PMID:26088139, PMID:30908616
  3-deacetyl-3-(1-hydroxyethyl)bacteriochlorophyllide a + NAD(+) => bacteriochlorophyllide a + NADH + H(+) [RHEA:19733] PMID:26088139, PMID:30908616
  Evidence for the pathway: experimental (PMID:26088139)
Member: Chlorophyllide a 3(1)-hydratase, gene bchF (CT1421), UniProt H2VFK0, EC 4.2.1.165
  chlorophyllide a + H2O => 3-devinyl-3-(1-hydroxyethyl)chlorophyllide a [RHEA:15069] PMID:26088139, PMID:26331578
  3-deacetyl-3-vinylbacteriochlorophyllide a + H2O => 3-deacetyl-3-(1-hydroxyethyl)bacteriochlorophyllide a [RHEA:48772] PMID:26088139
  Location: Membrane; Multi-pass membrane protein
  Evidence for the pathway: experimental (PMID:26088139)
Member: Bacteriochlorophyll a synthase, gene bchG (CT1610), UniProt H2VFJ6, EC 2.5.1.133
  bacteriochlorophyllide a + (2E,6E,10E)-geranylgeranyl diphosphate + H(+) => geranylgeranyl-bacteriochlorophyllide a + diphosphate [RHEA:49228] PMID:26258685
  Location: Cell membrane; Multi-pass membrane protein
  Function: Transferase involved in the biosynthesis of bacteriochlorophyll a (PubMed:26258685). It catalyzes the esterification of bacteriochlorophyllide a with geranylgeranyl diphosphate (PubMed:26258685). In vitro, it can also catalyze the formation of bacteriochlorophyll a bearing a farnesyl group, indicating loose recognition of isoprenoid pyrophosphates (PubMed:26258685). In contrast to such loose recognition of isoprenoid substrates, the enzyme cannot use bacteriochlorophyllide c or chlorophyllide a (PubMed:26258685).
  Evidence for the pathway: experimental (PMID:26258685)
Member: Light-independent protochlorophyllide reductase iron-sulfur ATP-binding protein, gene bchL (CT2150), UniProt Q9F714, EC 1.3.7.7
  chlorophyllide a + oxidized 2[4Fe-4S]-[ferredoxin] + 2 ADP + 2 phosphate = protochlorophyllide a + reduced 2[4Fe-4S]-[ferredoxin] + 2 ATP + 2 H2O [RHEA:28202]
  Cofactors: [4Fe-4S] cluster
  Evidence for the pathway: by sequence model
Member: Light-independent protochlorophyllide reductase subunit N, gene bchN (CT2152), UniProt Q9F716, EC 1.3.7.7
  chlorophyllide a + oxidized 2[4Fe-4S]-[ferredoxin] + 2 ADP + 2 phosphate = protochlorophyllide a + reduced 2[4Fe-4S]-[ferredoxin] + 2 ATP + 2 H2O [RHEA:28202]
  Cofactors: [4Fe-4S] cluster
  Evidence for the pathway: by sequence model
Member: Geranylgeranyl-bacteriochlorophyllide a reductase, gene bchP (CT2256), UniProt Q8KAB0, EC 1.3.1.111
  geranylgeranyl-bacteriochlorophyllide a + 3 NADPH + 3 H(+) => bacteriochlorophyll a + 3 NADP(+) [RHEA:41356]
  Function: Reductase involved in the biosynthesis of bacteriochlorophyll a (PubMed:17993528, PubMed:18846281). It catalyzes the reduction of the geranylgeraniol esterifying group to phytol, transforming geranylgeranyl-bacteriochlorophyllide a to bacteriochlorophyll a (Probable). It acts by catalyzing three successive hydrogenation reactions, converting geranylgeraniol (GG) to dihydrogeranylgeraniol (DHGG), to tetrahydrogeranylgeraniol (THGG), and finally to phytol (By similarity). The enzyme is also involved in the biosynthesis of chlorophyll a(PD), a chlorophyll a esterified with delta2,6-phytadienol instead of phytol (PubMed:17993528, PubMed:18846281).
  Evidence for the pathway: experimental (PMID:17993528)
Member: Bacteriochlorophyllide d C-8(2)-methyltransferase, gene bchQ (CT1777), UniProt Q8KBK9, EC 2.1.1.332
  8,12-diethyl-3-vinylbacteriochlorophyllide d + S-adenosyl-L-methionine = 12-ethyl-8-propyl-3-vinylbacteriochlorophyllide d + S-adenosyl-L-homocysteine + H(+) [RHEA:49172] PMID:17586634
  12-ethyl-8-propyl-3-vinylbacteriochlorophyllide d + S-adenosyl-L-methionine = 12-ethyl-8-isobutyl-3-vinylbacteriochlorophyllide d + S-adenosyl-L-homocysteine + H(+) [RHEA:49176] PMID:17586634
  Cofactors: [4Fe-4S] cluster
  Location: Cytoplasm
  Evidence for the pathway: curator inference (PMID:17586634)
Member: Bacteriochlorophyllide d C-12(1)-methyltransferase, gene bchR (CT1320), UniProt Q8KCU0, EC 2.1.1.331
  8-ethyl-12-methyl-3-vinylbacteriochlorophyllide d + S-adenosyl-L-methionine = 8,12-diethyl-3-vinylbacteriochlorophyllide d + S-adenosyl-L-homocysteine + H(+) [RHEA:49168] PMID:17586634
  Cofactors: [4Fe-4S] cluster
  Location: Cytoplasm
  Evidence for the pathway: curator inference (PMID:17586634)
Member: Bacteriochlorophyllide d C-20 methyltransferase, gene bchU (CT0028), UniProt Q8KGE0, EC 2.1.1.333
  a bacteriochlorophyllide d + S-adenosyl-L-methionine = a bacteriochlorophyllide c + S-adenosyl-L-homocysteine + H(+) [RHEA:49180] PMID:15090495, PMID:16797589
  Function: Involved in the biosynthesis of the major light-harvesting pigment bacteriochlorophyll c (BChlc), which confers a significant competitive advantage to green sulfur bacteria living at limiting red and near-infrared light intensities (PubMed:15090495). Catalyzes the methylation at the C-20 position of the cyclic tetrapyrrole chlorin of bacteriochlorophyll d (BChld) to produce bacteriochlorophyll c (BChlc) using S-adenosylmethionine (SAM) as a methyl source (PubMed:15090495, PubMed:16797589).
  Evidence for the pathway: curator inference (PMID:15090495)
